Organism: Homo sapiens
Source: CollecTRI
Content: signed transcription factor to target gene interactions collected from curated and text-mined resources

Activated targets (5):
- HBB (hemoglobin subunit beta): ExTRI, NTNU curated; PMID 10037736
- TBXAS1 (thromboxane A synthase 1): ExTRI, NTNU curated; PMID 14565864
- PLA2G7 (phospholipase A2 group VII): ExTRI, NTNU curated, SIGNOR; PMID 22247257
- TAGLN (transgelin): Pavlidis2021; PMID 20093628
- ACTA2 (actin alpha 2, smooth muscle): Pavlidis2021; PMID 20093628

Repressed targets (2):
- NQO1 (NAD(P)H quinone dehydrogenase 1): ExTRI, GOA, NTNU curated, SIGNOR; PMID 15385560
- PRDX6 (peroxiredoxin 6): ExTRI, NTNU curated; PMID 18973804

Transcription factor: NFE2L3 (NFE2 like bZIP transcription factor 3)
